Fur regulon
Caulobacter sp. K31, RegPrecise 3

Biological process: Iron homeostasis
Effector: Iron ion, (Fe2+)
Regulator family: FUR
Regulator locus tag: Caul_0013
Regulog: Fur - Caulobacterales
Regulator type: Transcription factor
Regulation mode: repressor (activator)
Size: 34 genes in 7 operons
Method: comparative genomics reconstruction; positions are relative to the first gene's start codon

Regulated operons:
Operon Caul_2729
  Sites: GCTGCGATTGACTCGCAAC at -88 (score 4.9); TTTGAGAATGACTCGCAAC at -54 (score 5.1)
  Caul_2729: Hypothetical protein
Operon PF03929-Caul_3989-Caul_3990
  Site: TTTGCAAGTCGTTCTCAAG at -20 (score 4.2)
  PF03929 (Caul_3988): PepSY-associated TM helix domain-containing protein
  Caul_3989: Putative exported protein
  Caul_3990: Putative exported protein
Operon feoA-feoB
  Site: ACTGATAATCGTTCGCAAG at -35 (score 3.8)
  feoA (Caul_4040): Ferrous iron transport protein A
  feoB (Caul_4039): Ferrous iron transport protein B
Operon bfd-bfr
  Site: GCTGCGAGTCAGTTGCAAA at -73 (score 4.5)
  bfd (Caul_0751): Bacterioferritin-associated ferredoxin
  bfr (Caul_0752): Bacterioferritin
Operon omp4
  Site: GATGCGAATGGTTCGCATC at -45 (score 5.1)
  omp4 (Caul_1111): TonB-dependent siderophore receptor
Operon nuoA-nuoB-nuoC-nuoD-Caul_2832-nuoE-Caul_2830-Caul_2829-nuoF-nuoG-nuoH-Caul_2825-nuoI-nuoJ-nuoK-nuoL-nuoM-nuoN-birA-coaX-rnj-Caul_2815
  Site: GTTGCGACCGTTTCTCAAT at -87 (score 4.8)
  nuoA (Caul_2836): NADH ubiquinone oxidoreductase chain A (EC 1.6.5.3)
  nuoB (Caul_2835): NADH-ubiquinone oxidoreductase chain B (EC 1.6.5.3)
  nuoC (Caul_2834): NADH-ubiquinone oxidoreductase chain C (EC 1.6.5.3)
  nuoD (Caul_2833): NADH-ubiquinone oxidoreductase chain D (EC 1.6.5.3)
  Caul_2832: Hypothetical protein
  nuoE (Caul_2831): NADH-ubiquinone oxidoreductase chain E (EC 1.6.5.3)
  Caul_2830: hypothetical protein
  Caul_2829: hypothetical protein
  nuoF (Caul_2828): NADH-ubiquinone oxidoreductase chain F (EC 1.6.5.3)
  nuoG (Caul_2827): NADH-ubiquinone oxidoreductase chain G (EC 1.6.5.3)
  nuoH (Caul_2826): NADH-ubiquinone oxidoreductase chain H (EC 1.6.5.3)
  Caul_2825: Hypothetical protein
  nuoI (Caul_2824): NADH-ubiquinone oxidoreductase chain I (EC 1.6.5.3)
  nuoJ (Caul_2823): NADH-ubiquinone oxidoreductase chain J (EC 1.6.5.3)
  nuoK (Caul_2822): NADH-ubiquinone oxidoreductase chain K (EC 1.6.5.3)
  nuoL (Caul_2821): NADH-ubiquinone oxidoreductase chain L (EC 1.6.5.3)
  nuoM (Caul_2820): NADH-ubiquinone oxidoreductase chain M (EC 1.6.5.3)
  nuoN (Caul_2819): NADH-ubiquinone oxidoreductase chain N (EC 1.6.5.3)
  birA (Caul_2818): Biotin-protein ligase (EC 6.3.4.15)
  coaX (Caul_2817): Pantothenate kinase type III, CoaX-like (EC 2.7.1.33)
  rnj (Caul_2816): Ribonuclease J
  Caul_2815: Rhomboid family protein
Operon Caul_1112-Caul_1113-Caul_1114
  Site: GATGCGAACCATTCGCATC at -136 (score 5.1)
  Caul_1112: Hypothetical protein
  Caul_1113: Nickel transport complex family transportert, transmembrane component
  Caul_1114: EF-Hand domain-containing protein
